Transport, Mitochondrial in Saccharomyces cerevisiae S288C
Subsystem of iMM904, a genome-scale metabolic model of Saccharomyces cerevisiae S288C. It holds 121 reactions and 21 genes.

1. 2 Dehydro 3 deoxy D arabino heptonate7 phohsphate mitochondrial transport via diffusion (2DDA7Ptm)
   2-Dehydro-3-deoxy-D-arabino-heptonate 7-phosphate [cytosol] <-> 2-Dehydro-3-deoxy-D-arabino-heptonate 7-phosphate [mitochondria]

2. 2 Dehydropantoate mitochondrial transport (2DHPtm)
   2-Dehydropantoate [cytosol] <-> 2-Dehydropantoate [mitochondria]

3. 2 Methylbutanal transport  mitochondrial (2MBALDtm)
   2 methylbutyraldehyde [cytosol] <-> 2 methylbutyraldehyde [mitochondria]

4. 2 methyl 1 butanol transport  mitochondrial (2MBTOHtm)
   2 methyl 1 butanol [cytosol] <-> 2 methyl 1 butanol [mitochondria]

5. Acetaldehyde mitochondrial diffusion (ACALDtm)
   Acetaldehyde [mitochondria] <-> Acetaldehyde [cytosol]

6. S adenosyl L homocysteine reversible transport  mitochondrial (AHCYStm)
   S-Adenosyl-L-homocysteine [cytosol] <-> S-Adenosyl-L-homocysteine [mitochondria]

7. 2 methylpropanal transport  mitochondrial (2MPPALtm)
   2 methylpropanal [cytosol] <-> 2 methylpropanal [mitochondria]

8. 2obut transporter  mitochondrial (2OBUTtm)
   2-Oxobutanoate [cytosol] <-> 2-Oxobutanoate [mitochondria]

9. 2 oxoadipate transport out of mitochondria via diffusion (2OXOADPtim)
   2 Oxoadipate [mitochondria] -> 2 Oxoadipate [cytosol]

10. 2 phenylethanol reversible transport  mitochondrial (2PHETOHtm)
   2 phenylethanol [mitochondria] <-> 2 phenylethanol [cytosol]

11. 3  4 hydroxyphenyl pyruvate mitochondrial transport via proton symport (34HPPt2m)
   3-(4-Hydroxyphenyl)pyruvate [cytosol] + H+ [cytosol] <-> 3-(4-Hydroxyphenyl)pyruvate [mitochondria] + H+ [mitochondria]

12. Alanine transport from mitochondia to cytoplasm (ALAtmi)
   L-Alanine [mitochondria] -> L-Alanine [cytosol]

13. O acetylcarnintine transport into mitochondria via diffusion (ACRNtm)
   O Acetylcarnitine [cytosol] -> O Acetylcarnitine [mitochondria]

14. Acetate transport  mitochondrial (ACtm)
   Acetate [cytosol] <-> Acetate [mitochondria]

15. 2 Isopropylmalate transport  diffusion  mitochondrial (3C3HMPtm)
   3-Carboxy-3-hydroxy-4-methylpentanoate [cytosol] <-> 3-Carboxy-3-hydroxy-4-methylpentanoate [mitochondria]

16. Adenine reversible transport  mitochondria (ADEtm)
   Adenine [cytosol] <-> Adenine [mitochondria]

17. 3 Carboxy 4 methyl 2 oxopentanoate transport  diffusion  mitochondrial (3C4MOPtm)
   3-Carboxy-4-methyl-2-oxopentanoate [cytosol] <-> 3-Carboxy-4-methyl-2-oxopentanoate [mitochondria]

18. S Adenosyl L methionine reversible transport  mitochondrial (AMETtm)
   S-Adenosyl-L-methionine [cytosol] <-> S-Adenosyl-L-methionine [mitochondria]
   Genes: PET8 [YNL003C]

19. 3 Hexaprenyl 4 5 dihydroxybenzoate transport  mitochondrial (3DH5HPBtm)
   3 Hexaprenyl 4 5 dihydroxybenzoate [cytosol] <-> 3 Hexaprenyl 4 5 dihydroxybenzoate [mitochondria]

20. ADPATP transporter  mitochondrial (ATPtm_H)
   ADP [cytosol] + ATP [mitochondria] + H+ [cytosol] -> ADP [mitochondria] + ATP [cytosol] + H+ [mitochondria]
   Genes: AAC3 [YBR085W] or PET9 [YBL030C] or AAC1 [YMR056C]

21. Arginine mitochondrial transport via proton symport (ARGt2m)
   L-Arginine [cytosol] + H+ [cytosol] <-> L-Arginine [mitochondria] + H+ [mitochondria]

22. Asparagine mitochondrial transport via proton transport (ASNt2m)
   L-Asparagine [cytosol] + H+ [cytosol] <-> L-Asparagine [mitochondria] + H+ [mitochondria]

23. 3 methylbutanal transport  mitochondrial (3MBALDtm)
   3 Methylbutanal [cytosol] <-> 3 Methylbutanal [mitochondria]

24. 3 methyl 2 oxobutanoate transport  diffusion  mitochondrial (3MOBtm)
   3-Methyl-2-oxobutanoate [cytosol] <-> 3-Methyl-2-oxobutanoate [mitochondria]

25. Citrate transport  mitochondrial (CITtbm)
   Citrate [cytosol] + Phosphoenolpyruvate [mitochondria] <-> Citrate [mitochondria] + Phosphoenolpyruvate [cytosol]
   Genes: CTP1 [YBR291C]

26. Citrate transport  mitochondrial (CITtcm)
   Citrate [cytosol] + Isocitrate [mitochondria] <-> Citrate [mitochondria] + Isocitrate [cytosol]
   Genes: CTP1 [YBR291C]

27. Citrate transport  mitochondrial (CITtam)
   Citrate [cytosol] + L-Malate [mitochondria] <-> Citrate [mitochondria] + L-Malate [cytosol]
   Genes: CTP1 [YBR291C] or unknown gene

28. Malate transport  mitochondrial (MALtm)
   L-Malate [cytosol] + Phosphate [mitochondria] <-> L-Malate [mitochondria] + Phosphate [cytosol]
   Genes: DIC1 [YLR348C]

29. 3 Methyl 2 oxopentanoate transport  diffusion  mitochondrial (3MOPtm)
   (S)-3-Methyl-2-oxopentanoate [cytosol] <-> (S)-3-Methyl-2-oxopentanoate [mitochondria]

30. CO2 transport  diffusion   mitochondrial (CO2tm)
   CO2 [cytosol] <-> CO2 [mitochondria]

31. 3 Octaprenyl 4 hydroxybenzoate mitochondrial transport (3OPHB_5tm)
   3 Hexaprenyl 4 hydroxybenzoate [cytosol] <-> 3 Hexaprenyl 4 hydroxybenzoate [mitochondria]

32. CoA transporter  mitochondrial   irreversible (COAtim)
   CoA [cytosol] -> CoA [mitochondria]
   Genes: LEU5 [YHR002W]

33. 4 aminobutanal mitochondrial transport via diffusion (4ABUTNtm)
   4-Aminobutanal [cytosol] <-> 4-Aminobutanal [mitochondria]

34. 4 aminobutanoate mitochondrial transport via diffusion (4ABUTtm)
   4-Aminobutanoate [cytosol] <-> 4-Aminobutanoate [mitochondria]

35. Carnithine acetylcarnithine carrier  mitochondrial (CRNCARtm)
   O Acetylcarnitine [cytosol] + L-Carnitine [mitochondria] -> O Acetylcarnitine [mitochondria] + L-Carnitine [cytosol]
   Genes: CRC1 [YOR100C]

36. L carnitine transport out of mitochondria via diffusion (CRNtim)
   L-Carnitine [mitochondria] -> L-Carnitine [cytosol]

37. 4 Aminobenzoate mitochondrial transport via diffusion (4ABZtm)
   4-Aminobenzoate [cytosol] <-> 4-Aminobenzoate [mitochondria]

38. 4 hydroxy 2 oxoglutarate mitochondrial transport via diffusion (4H2OGLTtm)
   4 Hydroxy 2 oxoglutarate [cytosol] <-> 4 Hydroxy 2 oxoglutarate [mitochondria]

39. CTPCMP antiport (CTPtm)
   CMP [mitochondria] + CTP [cytosol] + 2 H+ [cytosol] -> CMP [cytosol] + CTP [mitochondria] + 2 H+ [mitochondria]
   Genes: RIM2 [YBR192W]

40. Dihydroxyacetone phosphate transport  mitochondrial (DHAPtm)
   Dihydroxyacetone phosphate [mitochondria] -> Dihydroxyacetone phosphate [cytosol]

41. Dihydrofolate reversible mitochondrial transport (DHFtm)
   7,8-Dihydrofolate [cytosol] <-> 7,8-Dihydrofolate [mitochondria]

42. Dhnpt mitochondrial transport (DHNPTtm), EC 5.1.99.
   Dihydroneopterin [cytosol] <-> Dihydroneopterin [mitochondria]

43. Dihydropteroate mitochondrial transport via diffusion (DHPTtm)
   Dihydropteroate [cytosol] <-> Dihydropteroate [mitochondria]

44. 4 Hydroxybenzoate mitochondrial transport (4HBZtm)
   4-Hydroxybenzoate [cytosol] <-> 4-Hydroxybenzoate [mitochondria]

45. Trans 4 hydroxy L proline mitochondrial transport via diffusion (4HPRO_LTtm)
   Trans 4 Hydroxy L proline [cytosol] <-> Trans 4 Hydroxy L proline [mitochondria]

46. D lactate transport  mitochondrial (D_LACtm)
   H+ [cytosol] + D-Lactate [cytosol] <-> H+ [mitochondria] + D-Lactate [mitochondria]

47. D lactatepyruvate antiport  mitochondrial (D_LACt2m)
   D-Lactate [cytosol] + Pyruvate [mitochondria] <-> D-Lactate [mitochondria] + Pyruvate [cytosol]

48. Pyruvate mitochondrial transport via proton symport (PYRt2m)
   H+ [cytosol] + Pyruvate [cytosol] <-> H+ [mitochondria] + Pyruvate [mitochondria]

49. L erythro 4 hydroxyglutamate mitochondrial transport via diffusion (E4HGLUtm)
   L erythro 4 Hydroxyglutamate [cytosol] <-> L erythro 4 Hydroxyglutamate [mitochondria]

50. D erythrose 4 phosphate mtiochondrial transport via diffusion (E4Ptm)
   D-Erythrose 4-phosphate [cytosol] <-> D-Erythrose 4-phosphate [mitochondria]

51. Ethanol transport to mitochondria  diffusion (ETOHtm)
   Ethanol [cytosol] <-> Ethanol [mitochondria]

52. 5 Aminolevulinate mitochondrial transport (5AOPtm)
   5-Amino-4-oxopentanoate [cytosol] <-> 5-Amino-4-oxopentanoate [mitochondria]

53. Fatty acyl ACP mitochondrial transport (FA120ACPtm)
   Dodecanoyl-ACP (n-C12:0ACP) [mitochondria] -> Dodecanoyl-ACP (n-C12:0ACP) [cytosol]

54. Fatty acyl ACP mitochondrial transport (FA140ACPtm)
   Myristoyl-ACP (n-C14:0ACP) [mitochondria] -> Myristoyl-ACP (n-C14:0ACP) [cytosol]

55. Fatty acyl ACP mitochondrial transport (FA141ACPtm)
   Cis-tetradec-7-enoyl-[acyl-carrier protein] (n-C14:1) [mitochondria] -> Cis-tetradec-7-enoyl-[acyl-carrier protein] (n-C14:1) [cytosol]

56. FADFMN antiport (FADFMNtm)
   FAD [cytosol] + FMN [mitochondria] -> FAD [mitochondria] + FMN [cytosol]
   Genes: FLX1 [YIL134W]

57. Fatty acyl ACP mitochondrial transport (FA160ACPtm)
   Palmitoyl-ACP (n-C16:0ACP) [mitochondria] -> Palmitoyl-ACP (n-C16:0ACP) [cytosol]

58. Fatty acyl ACP mitochondrial transport (FA161ACPtm)
   Cis-hexadec-9-enoyl-[acyl-carrier protein] (n-C16:1) [mitochondria] -> Cis-hexadec-9-enoyl-[acyl-carrier protein] (n-C16:1) [cytosol]

59. Fatty acyl ACP mitochondrial transport (FA180ACPtm)
   Octadecanoyl-ACP (n-C18:0ACP) [mitochondria] -> Octadecanoyl-ACP (n-C18:0ACP) [cytosol]

60. Fatty acyl ACP mitochondrial transport (FA181ACPtm)
   Cis-octadec-11-enoyl-[acyl-carrier protein] (n-C18:1) [mitochondria] -> Cis-octadec-11-enoyl-[acyl-carrier protein] (n-C18:1) [cytosol]

61. Fatty acyl ACP mitochondrial transport (FA182ACPtm)
   Octadecynoyl ACP n C182ACP [mitochondria] -> Octadecynoyl ACP n C182ACP [cytosol]

62. L glutamate transport into mitochondria via hydroxide ion antiport (GLUt5m)
   L-Glutamate [cytosol] + Hydroxide ion [mitochondria] -> L-Glutamate [mitochondria] + Hydroxide ion [cytosol]

63. Phosphate transport via hydroxide ion symport  mitochondrial (PIt5m)
   Hydroxide ion [mitochondria] + Phosphate [cytosol] <-> Hydroxide ion [cytosol] + Phosphate [mitochondria]
   Genes: PIC2 [YER053C]

64. Glutamate transport  uniporter   mitochondrial (GLUt7m)
   L-Glutamate [cytosol] -> L-Glutamate [mitochondria]
   Genes: AGC1 [YPR021C]

65. Glycerol 3 phosphate shuttle (GLYC3Ptm)
   Glycerol 3-phosphate [cytosol] -> Glycerol 3-phosphate [mitochondria]

66. Glycoaldehyde mitochondrial transport (GCALDtm)
   Glycolaldehyde [cytosol] <-> Glycolaldehyde [mitochondria]

67. Glycine mitochondrial transport via proton symport (GLYt2m)
   Glycine [cytosol] + H+ [cytosol] <-> Glycine [mitochondria] + H+ [mitochondria]

68. Guanosine mitochondrial transport via proton symport (GSNt2m)
   Guanosine [cytosol] + H+ [cytosol] <-> Guanosine [mitochondria] + H+ [mitochondria]

69. GTPGDP translocase  mitochondrial  electroneutral (GTPt2m)
   GDP [mitochondria] + GTP [cytosol] + H+ [cytosol] -> GDP [cytosol] + GTP [mitochondria] + H+ [mitochondria]
   Genes: GGC1 [YDL198C]

70. Guanine mitochondrial transport via diffusion (GUAtm)
   Guanine [cytosol] <-> Guanine [mitochondria]

71. H2O transport  mitochondrial (H2Otm)
   H2O [cytosol] <-> H2O [mitochondria]

72. All trans hexaprenyl diphosphate transport  mitochondrial (HEXDPtm)
   All trans Hexaprenyl diphosphate [cytosol] <-> All trans Hexaprenyl diphosphate [mitochondria]

73. Isoleucine transport from mitochondria to cytosol (ILEtmi)
   L-Isoleucine [mitochondria] -> L-Isoleucine [cytosol]

74. Indole 3 acetate mitochondrial transport via diffusion (IND3ACtm)
   Indole 3 acetate [cytosol] <-> Indole 3 acetate [mitochondria]

75. Tryptophol transport  mitochondrial (IND3ETHtm)
   Indole 3 ethanol [cytosol] <-> Indole 3 ethanol [mitochondria]

76. Histidine mitochondrial transport via proton symport (HISt2m)
   H+ [mitochondria] + L-Histidine [mitochondria] <-> H+ [cytosol] + L-Histidine [cytosol]

77. Hydroxymethylglutaryl CoA reversible mitochondrial transport (HMGCOAtm)
   Hydroxymethylglutaryl CoA [cytosol] <-> Hydroxymethylglutaryl CoA [mitochondria]

78. Isopentenyl diphosphate transport  mitochondrial (IPDPtm)
   Isopentenyl diphosphate [cytosol] <-> Isopentenyl diphosphate [mitochondria]

79. Isoamyl alcohol transport  mitochondrial (IAMOHtm)
   Isoamyl alcohol [cytosol] <-> Isoamyl alcohol [mitochondria]

80. Isobutyl alcohol transport  mitochondrial (IBUTOHtm)
   Isobutyl alcohol [cytosol] <-> Isobutyl alcohol [mitochondria]

81. Indole 3 acetaldehyde mitochondrial transport via diffusion (ID3ACALDtm)
   Indole 3 acetaldehyde [cytosol] <-> Indole 3 acetaldehyde [mitochondria]

82. Formate mitochondrial transport (FORtm)
   Formate [mitochondria] -> Formate [cytosol]

83. Farnesyl diphosphate transport  mitochondrial (FRDPtm)
   Farnesyl diphosphate [cytosol] <-> Farnesyl diphosphate [mitochondria]

84. Lysine mitochondrial transport via proton symport (LYSt2m)
   H+ [cytosol] + L-Lysine [cytosol] <-> H+ [mitochondria] + L-Lysine [mitochondria]

85. L lactate transport  mitochondrial (L_LACtm)
   H+ [cytosol] + L-Lactate [cytosol] <-> H+ [mitochondria] + L-Lactate [mitochondria]

86. Methionine mitochondrial transport via proton symport (METt2m)
   H+ [mitochondria] + L-Methionine [mitochondria] <-> H+ [cytosol] + L-Methionine [cytosol]

87. NH3 mitochondrial transport (NH4tm)
   Ammonium [cytosol] <-> Ammonium [mitochondria]

88. NMN mitochondrial transport via proton symport (NMNt2m)
   H+ [cytosol] + NMN [cytosol] <-> H+ [mitochondria] + NMN [mitochondria]

89. O2 transport  diffusion (O2tm)
   O2 [cytosol] <-> O2 [mitochondria]

90. Phosphatidylethanolamine mitochondrial transport  yeast specific (PEtm_SC)
   Phosphatidylethanolamine yeast specific [cytosol] <-> Phosphatidylethanolamine yeast specific [mitochondria]

91. Oxaloacetate transport  mitochondrial (OAAt2m)
   H+ [cytosol] + Oxaloacetate [cytosol] <-> H+ [mitochondria] + Oxaloacetate [mitochondria]
   Genes: OAC1 [YKL120W]

92. Ornithine mitochondrial transport via proton antiport (ORNt3m)
   H+ [cytosol] + Ornithine [mitochondria] <-> H+ [mitochondria] + Ornithine [cytosol]
   Genes: ORT1 [YOR130C]

93. Phenylalanine mitochondrial transport via proton symport (PHEt2m)
   H+ [mitochondria] + L-Phenylalanine [mitochondria] <-> H+ [cytosol] + L-Phenylalanine [cytosol]

94. 2 oxodicarboylate transporter  mitochondrial (OXO2Ctm)
   2-Oxoglutarate [mitochondria] + Oxaloglutarate [cytosol] <-> 2-Oxoglutarate [cytosol] + Oxaloglutarate [mitochondria]
   Genes: ODC1 [YPL134C] or ODC2 [YOR222W]

95. Phenylacetaldehyde transport  mitochondrial (PACALDtm)
   Phenylacetaldehyde [cytosol] <-> Phenylacetaldehyde [mitochondria]

96. Panthetheine 4  phosphate reversible mitochondrial transport (PAN4Ptm)
   Pantetheine 4'-phosphate [cytosol] <-> Pantetheine 4'-phosphate [mitochondria]

97. Phosphate transporter  mitochondrial (PIt2m)
   H+ [cytosol] + Phosphate [cytosol] <-> H+ [mitochondria] + Phosphate [mitochondria]
   Genes: MIR1 [YJR077C]

98. Pantothenate mitochondrial transport (PANTtm)
   (R)-Pantoate [cytosol] <-> (R)-Pantoate [mitochondria]

99. Adenosine 3  5  bisphosphate mitochondrial transport (PAPtm)
   Adenosine 3',5'-bisphosphate [cytosol] <-> Adenosine 3',5'-bisphosphate [mitochondria]

100. Phosphatidate reversible transport  mitochondrial  yeast specific (PAtm_SC)
   Phosphatidate yeast specific [cytosol] <-> Phosphatidate yeast specific [mitochondria]

101. Protoporphyrinogen IX mitochondrial transport (PPPG9tm)
   Protoporphyrinogen IX [cytosol] <-> Protoporphyrinogen IX [mitochondria]

102. All trans Pentaprenyl diphosphate transport  mitochondrial (PENDPtm)
   All trans Pentaprenyl diphosphate [cytosol] <-> All trans Pentaprenyl diphosphate [mitochondria]

103. Quinolinate reversible mitochondrial transport (QULNtm)
   Quinolinate [cytosol] <-> Quinolinate [mitochondria]

104. Riboflavin reversible mitochondrial transport (RIBFLVtm)
   Riboflavin [cytosol] <-> Riboflavin [mitochondria]

105. L proline transport  mitochondrial (PROtm)
   L-Proline [cytosol] <-> L-Proline [mitochondria]

106. Serine mitochondrial transport via proton symport (SERt2m)
   H+ [cytosol] + L-Serine [cytosol] <-> H+ [mitochondria] + L-Serine [mitochondria]

107. PRPP reversible transport  mitochondrial (PRPPtm)
   5-Phospho-alpha-D-ribose 1-diphosphate [cytosol] <-> 5-Phospho-alpha-D-ribose 1-diphosphate [mitochondria]

108. Thiamine diphosphate transport  mitochondria (THMPPt2m)
   Thiamine diphosphate [cytosol] -> Thiamine diphosphate [mitochondria]
   Genes: TPC1 [YGR096W]

109. Threonine mitochondrial transport via proton symport (THRt2m)
   H+ [cytosol] + L-Threonine [cytosol] <-> H+ [mitochondria] + L-Threonine [mitochondria]

110. UTPUMP antiport (UTPtm)
   2 H+ [cytosol] + UMP [mitochondria] + UTP [cytosol] -> 2 H+ [mitochondria] + UMP [cytosol] + UTP [mitochondria]
   Genes: RIM2 [YBR192W]

111. Valine reversible mitochondrial transport via proton symport (VALt2m)
   H+ [cytosol] + L-Valine [cytosol] <-> H+ [mitochondria] + L-Valine [mitochondria]

112. Tryptophan mitochondrial transport via proton symport (TRPt2m)
   H+ [cytosol] + L-Tryptophan [cytosol] <-> H+ [mitochondria] + L-Tryptophan [mitochondria]

113. Tyrosine mitochondrial transport via proton symport (TYRt2m)
   H+ [cytosol] + L-Tyrosine [cytosol] <-> H+ [mitochondria] + L-Tyrosine [mitochondria]

114. Phosphatidylserine mitochondrial  transport  yeast specific (PStm_SC)
   Phosphatidylserine yeast specific [cytosol] <-> Phosphatidylserine yeast specific [mitochondria]

115. Aspartate glutamate transporter (ASPGLU2m)
   L-Aspartate [mitochondria] + L-Glutamate [cytosol] -> L-Aspartate [cytosol] + L-Glutamate [mitochondria]
   Genes: AGC1 [YPR021C]

116. Aspartate mitochondrial transport via proton symport (ASPt2m)
   L-Aspartate [cytosol] + H+ [cytosol] <-> L-Aspartate [mitochondria] + H+ [mitochondria]

117. Iron  II  uptake  mitochondrial (FE2utm)
   Fe2+ [cytosol] -> Fe2+ [mitochondria]

118. Iron  II  transport (FEtm)
   Fe2+ [mitochondria] -> Fe2+ [cytosol]

119. Fumarate reductase  cytosolicmitochondrial (FRDcm), EC 1.3.5.1, 1.3.99.1
   FADH2 [mitochondria] + Fumarate [cytosol] -> FAD [mitochondria] + Succinate [cytosol]
   Genes: FRD1 [YEL047C]

120. Succinate transport  mitochondrial (SUCCtm)
   Phosphate [mitochondria] + Succinate [cytosol] -> Phosphate [cytosol] + Succinate [mitochondria]
   Genes: DIC1 [YLR348C]

121. Succinate fumarate transport  mitochondrial (SUCFUMtm)
   Fumarate [mitochondria] + Succinate [cytosol] -> Fumarate [cytosol] + Succinate [mitochondria]
   Genes: SFC1 [YJR095W] or DIC1 [YLR348C]